Osmoregulated periplasmic glucan (OPG) biosynthesis in Rhodopseudomonas palustris (strain BisA53)

Class: Glycan metabolism

Member: Glucans biosynthesis protein G, gene opgG (RPE_0902), UniProt Q07T76
  Location: Periplasm
  Function: Involved in the biosynthesis of osmoregulated periplasmic glucans (OPGs).
  Evidence for the pathway: by sequence model
Member: Glucans biosynthesis glucosyltransferase H, gene opgH (RPE_0901), UniProt Q07T77, EC 2.4.1.-
  Location: Cell inner membrane; Multi-pass membrane protein
  Function: Involved in the biosynthesis of osmoregulated periplasmic glucans (OPGs).
  Evidence for the pathway: by sequence model
